Rad50 (MGI:MGI:109292)
Organism: Mus musculus
Type: Gene Ontology causal activity model

Annotated activities:
- Rad50 acts causally upstream of or within chromosome organization [mutant phenotype: PMID 19001091]
- Rad50 acts causally upstream of or within DNA damage response [sequence orthology: PMID 17500065]
- Rad50 acts causally upstream of or within regulation of mitotic cell cycle [mutant phenotype: PMID 19001091]
- Rad50 acts causally upstream of or within chromosome organization involved in meiotic cell cycle [mutant phenotype: PMID 19001091]
Other statements:
- Rad50 (located in nucleus) [direct assay: PMID 17982445]
- Rad50 (located in pronucleus (part of animal zygote)) [direct assay: PMID 17982445]
- Rad50 (part of Mre11 complex) [sequence orthology: GO_REF:0000008]